# NADPH:oxygen oxidoreductase (H2O-forming)
KEGG reaction R10518

Equation
2 NADPH + 2 H+ + Oxygen <=> 2 NADP+ + 2 H2O

Compounds
H2O (C00001, H2O)
NADPH (C00005, C21H30N7O17P3)
NADP+ (C00006, C21H29N7O17P3)
Oxygen (C00007, O2)
H+ (C00080, H)

Substrate-product pairs
NADPH / NADP+ (RC00001)

Enzymes
NAD(P)H oxidase (H2O-forming) (EC 1.6.3.2)
